Pathway: thiamine diphosphate biosynthesis
Organism: Clostridium kluyveri (strain NBRC 12016)

Class: Cofactor biosynthesis

Member: Phosphomethylpyrimidine synthase, gene thiC (CKR_1649), UniProt B9E2H5, EC 4.1.99.17
  5-amino-1-(5-phospho-beta-D-ribosyl)imidazole + S-adenosyl-L-methionine = 4-amino-2-methyl-5-(phosphooxymethyl)pyrimidine + CO + 5'-deoxyadenosine + formate + L-methionine + 3 H(+) [RHEA:24840]
  Cofactors: [4Fe-4S] cluster
  Evidence for the pathway: by sequence model
Member: Probable tRNA sulfurtransferase, gene thiI (CKR_0733), UniProt B9DZV9, EC 2.8.1.4
  [ThiI sulfur-carrier protein]-S-sulfanyl-L-cysteine + a uridine in tRNA + 2 reduced [2Fe-2S]-[ferredoxin] + ATP + H(+) = [ThiI sulfur-carrier protein]-L-cysteine + a 4-thiouridine in tRNA + 2 oxidized [2Fe-2S]-[ferredoxin] + AMP + diphosphate [RHEA:24176]
  [ThiS sulfur-carrier protein]-C-terminal Gly-Gly-AMP + S-sulfanyl-L-cysteinyl-[cysteine desulfurase] + AH2 = [ThiS sulfur-carrier protein]-C-terminal-Gly-aminoethanethioate + L-cysteinyl-[cysteine desulfurase] + A + AMP + 2 H(+) [RHEA:43340]
  Location: Cytoplasm
  Function: Catalyzes the ATP-dependent transfer of a sulfur to tRNA to produce 4-thiouridine in position 8 of tRNAs, which functions as a near-UV photosensor. Also catalyzes the transfer of sulfur to the sulfur carrier protein ThiS, forming ThiS-thiocarboxylate. This is a step in the synthesis of thiazole, in the thiamine biosynthesis pathway. The sulfur is donated as persulfide by IscS.
  Evidence for the pathway: by sequence model

Sub-pathway: 4-methyl-5-(2-phosphoethyl)-thiazole from 5-(2-hydroxyethyl)-4-methylthiazole
Step 1 of 1: Hydroxyethylthiazole kinase, gene thiM (CKR_2588), UniProt B9E564, EC 2.7.1.50
  5-(2-hydroxyethyl)-4-methylthiazole + ATP = 4-methyl-5-(2-phosphooxyethyl)-thiazole + ADP + H(+) [RHEA:24212]
  Cofactors: Mg(2+)
  Evidence for the pathway: by sequence model
